TRNA-queuosine biosynthesis in Neisseria meningitidis serogroup A / serotype 4A (strain DSM 15465 / Z2491)

Class: tRNA modification

Member: S-adenosylmethionine:tRNA ribosyltransferase-isomerase, gene queA (NMA0599), UniProt Q9JW05, EC 2.4.99.17
  7-aminomethyl-7-carbaguanosine(34) in tRNA + S-adenosyl-L-methionine = epoxyqueuosine(34) in tRNA + adenine + L-methionine + 2 H(+) [RHEA:32155]
  Location: Cytoplasm
  Evidence for the pathway: by sequence model
Member: NADPH-dependent 7-cyano-7-deazaguanine reductase, gene queF (NMA2170), UniProt Q9JSR7, EC 1.7.1.13
  7-aminomethyl-7-carbaguanine + 2 NADP(+) = 7-cyano-7-carbaguanine + 2 NADPH + 3 H(+) [RHEA:13409]
  Location: Cytoplasm
  Evidence for the pathway: by sequence model
Member: Queuine tRNA-ribosyltransferase, gene tgt (NMA0928), UniProt Q9JVA4, EC 2.4.2.29
  7-aminomethyl-7-carbaguanine + guanosine(34) in tRNA = 7-aminomethyl-7-carbaguanosine(34) in tRNA + guanine [RHEA:24104]
  Cofactors: Zn(2+)
  Function: Catalyzes the base-exchange of a guanine (G) residue with the queuine precursor 7-aminomethyl-7-deazaguanine (PreQ1) at position 34 (anticodon wobble position) in tRNAs with GU(N) anticodons (tRNA-Asp, -Asn, -His and -Tyr). Catalysis occurs through a double-displacement mechanism. The nucleophile active site attacks the C1' of nucleotide 34 to detach the guanine base from the RNA, forming a covalent enzyme-RNA intermediate. The proton acceptor active site deprotonates the incoming PreQ1, allowing a nucleophilic attack on the C1' of the ribose to form the product. After dissociation, two additional enzymatic reactions on the tRNA convert PreQ1 to queuine (Q), resulting in the hypermodified nucleoside queuosine (7-(((4,5-cis-dihydroxy-2-cyclopenten-1-yl)amino)methyl)-7-deazaguanosine).
  Evidence for the pathway: by sequence model
